Reaction: (R)-2-(2-Carboxyethyl)-3-methyl-6-oxocyclohex-1-ene-1-carboxyl-CoA + IpdAB <-> Enzyme-ligand complex (SABIO-RK)

Rhodococcus jostii: Other carbon-carbon lyases (EC 4.1.99), ipdA (Q0S7P9), ipdB (Q0S7Q0). Source: IpdAB, a virulence factor in Mycobacterium tuberculosis, is a cholesterol ring-cleaving hydrolase (PMID 29581275).
  - (R)-2-(2-Carboxyethyl)-3-methyl-6-oxocyclohex-1-ene-1-carboxyl-CoA + IpdAB => Enzyme-ligand complex; cofactor Mg2+